tRNA-uridine 2-thiolation (cytoplasmic) (MetaCyc pathway; reactions matched in BKMS-react)

- tRNA (carboxymethyluridine34-5-O)-methyltransferase (EC 2.1.1.229) [Homo sapiens ALKBH8; Mus musculus Alkbh8; Saccharomyces cerevisiae S288C TRM9; Arabidopsis thaliana TRM9]: S-adenosyl-L-methionine + carboxymethyluridine34 in tRNA = S-adenosyl-L-homocysteine + 5-(2-methoxy-2-oxoethyl)uridine34 in tRNA
   note: natural substrates, nucleotide
   ids: MetaCyc RXN-12461; BRENDA BR49704
-  (EC 2.8.1): carboxy-adenylated-[ubiquitin-related modifier 1] + [MOCS3]-S-sulfanylcysteine + reduced two electron carrier = thiocarboxylated-[ubiquitin-related modifier 1] + [MOCS3 protein]-L-cysteine + AMP + oxidized electron carrier + H+
   note: natural substrates, generic, protein
   ids: MetaCyc RXN-18701
- no enzyme assigned: L-cysteine + [L-cysteine desulfurase]-L-cysteine = L-alanine + [L-cysteine desulfurase]-S-sulfanyl-L-cysteine
   note: natural substrates, protein
   ids: MetaCyc RXN0-308
-  (EC 2.8.1): 5-(2-methoxy-2-oxoethyl)uridine34 in tRNA + thiocarboxylated-[ubiquitin-related modifier 1] + ATP + H2O = 5-(2-methoxy-2-oxoethyl)2-thiouridine34 in tRNA + ubiquitin-related modifier 1 + AMP + diphosphate + H+
   note: natural substrates, nucleotide
   ids: MetaCyc RXN-18699
-  (EC 2.8.1): [3-mercaptopyruvate sulfurtransferase]-S-sulfanyl-L-cysteine + [MOCS3 protein]-L-cysteine = [3-mercaptopyruvate sulfurtransferase]-L-cysteine + [MOCS3]-S-sulfanylcysteine
   note: natural substrates, protein
   ids: MetaCyc RXN-18704
-  (EC 2.8.1): [L-cysteine desulfurase]-S-sulfanyl-L-cysteine + [3-mercaptopyruvate sulfurtransferase]-L-cysteine = [L-cysteine desulfurase]-L-cysteine + [3-mercaptopyruvate sulfurtransferase]-S-sulfanyl-L-cysteine
   note: natural substrates, protein
   ids: MetaCyc RXN-18705
-  (EC 2.7.7): ubiquitin-related modifier 1 + ATP + H+ = carboxy-adenylated-[ubiquitin-related modifier 1] + diphosphate
   note: natural substrates
   ids: MetaCyc RXN-18700
Gene names in square brackets are Swiss-Prot proteins with that EC number.